Ortholog: lycopene epsilon-cyclase
KEGG ortholog K06444
Symbol: lcyE, crtL2
EC: 5.5.1.18

Reactions catalysed:
* all-trans-Neurosporene <=> alpha-Zeacarotene (R06960)
* Lycopene <=> delta-Carotene (R06963)
* delta-Carotene <=> epsilon-Carotene (R07840)

Pathways:
* Carotenoid biosynthesis (map00906)
* Metabolic pathways (map01100)
* Biosynthesis of secondary metabolites (map01110)

Modules:
* Lutein biosynthesis, plants, lycopene => lutein (M01040)

Functional classification:
* Enzymes > 5. Isomerases > 5.5  Intramolecular lyases > 5.5.1  Intramolecular lyases (only sub-subclass identified to date) > 5.5.1.18  lycopene epsilon-cyclase

Genes in model organisms:
* Arabidopsis thaliana (thale cress): LUT2
* Oryza sativa japonica (Japanese rice): 4324196

Cross-references:
* GO: 0045435

References:
* Cunningham FX Jr and Gantt E. One ring or two? Determination of ring number in carotenoids by lycopene epsilon-cyclases. Proc Natl Acad Sci U S A 98:2905-10 (2001) doi:10.1073/pnas.051618398
